MNXR120934: reaction in the MetaNetX namespace

Reaction: 12-ethyl-71,71-dihydroxy-8-propylbacteriochlorophyllide c (MNXM1096779) = 12-ethyl-71-hydroxy-8-propylbacteriochlorophyllide c (MNXM163641) + H2O (WATER)
Not balanced or not checked.
Compounds:
- 12-ethyl-71,71-dihydroxy-8-propylbacteriochlorophyllide c (MNXM1096779; metacycM:CPD-19770), C36H38MgN4O6, charge -2, SMILES CCCC1=C(C(O)O)C2=CC3=C(C(C)O)C(C)=C4C(C)=C5[C@@H](C)[C@H](CCC(=O)[O-])C6=N5~[Mg]5(N7C(=CC1=N2~5)C(CC)=C1C(=O)[CH-]C6=C17)N34
- 12-ethyl-71-hydroxy-8-propylbacteriochlorophyllide c (MNXM163641; metacycM:CPD-18877), C36H38MgN4O5, charge -2, SMILES CCCC1=C(CO)C2=CC3=C(C(C)O)C(C)=C4C(C)=C5[C@@H](C)[C@H](CCC(=O)[O-])C6=N5~[Mg]5(N7C(=CC1=N2~5)C(CC)=C1C(=O)[CH-]C6=C17)N34
- H2O (WATER; mnx:WATER), H2O, charge 0, SMILES [H]O[H]

The same reaction in each source database:
- MetaCyc RXN-17462: 12-ethyl-71,71-dihydroxy-8-propylbacteriochlorophyllide c => 12-ethyl-8-propylbacteriochlorophyllide e + H2O
